Biotin metabolism in Kluyveromyces lactis NRRL Y-1140
Subsystem of OptFlux repository model iOD907, a genome-scale metabolic model of Kluyveromyces lactis NRRL Y-1140. It holds 3 reactions and 2 genes.

1. R10121 C3 (3-Hydroxypimeloyl-[acp]methylester<=>Enoylpimeloyl-[acp]methylester+H2O) (00057), EC 4.2.1.59
   C20377_3-Hydroxypimeloyl-[acp] methyl ester_C8H13O4SR <=> C20378_Enoylpimeloyl-[acp] methyl ester_C8H11O3SR + C00001 H2O  (cytoplasmic)
   Genes: FAS1_KLULA_KLLA0B02717g

2. R10117 C3 (3-Hydroxyglutaryl-[acp]methylester<=>Enoylglutaryl-[acp]methylester+H2O) (00063), EC 4.2.1.59
   C20373_3-Hydroxyglutaryl-[acp] methyl ester_C6H9O4SR <=> C00001 H2O + C20374_Enoylglutaryl-[acp] methyl ester_C6H7O3SR  (cytoplasmic)
   Genes: FAS1_KLULA_KLLA0B02717g

3. R03231 C3 (S-Adenosyl-L-methionine+8-Amino-7-oxononanoate+H+=>S-Adenosyl-4-methylthio-2-oxobutanoate+7,8-Diaminononanoate) (01429), EC 2.6.1.62
   C01092 8-Amino-7-oxononanoate + C00019 S-Adenosyl-L-methionine + C00080 H+ => C04425 S-Adenosyl-4-methylthio-2-oxobutanoate + C01037 7,8-Diaminononanoate  (cytoplasmic)
   Genes: BIO3_KLULA_KLLA0B00429g